Type: protein
Organism: Homo sapiens

Targets:
- [this protein] up-regulates the activity of KIT by binding. PMID 10679268
- [this protein] up-regulates the activity of STAT5A by binding. PMID 10679268
- [this protein] up-regulates the activity of TEC by binding. PMID 10518561

Regulator: STAP1
Identifier: Q9ULZ2
Protein name: Signal-transducing adaptor protein 1